NADK (NAD kinase)
Signalling relations curated in SPIKE. Organism: Homo sapiens.

- Interacts with: YWHAZ (Y2H) [PMID 15161933, 17145710, 17353931]; YWHAG (Y2H) [PMID 17145710]; GLRX3 (IP) [PMID 16189514]; EEF1G (IP) [PMID 16169070]; LNX1 (IP) [PMID 16713569]; NUDT18 (Y2H) [PMID 17145710]